A compound

[Properties]
- Formula: C5H9NO5
- Exact mass: 163.0481
- Mol weight: 163.13

[Reactions]
- this compound <=> 4-Amino-3-hydroxybutanoate + CO2 (R04135, EC 4.1.1.16)

Name of this compound: 3-Hydroxy-L-glutamate
KEGG compound C03066
Also called: 3-Hydroxy-L-glutamic acid

[Cross-references]
- PubChem: 5966
- NIKKAJI: J94.840C
